Organisms with evidence: Luffa aegyptiaca, Solanum lycopersicum, Kalanchoe daigremontiana, Bruguiera gymnorhiza, Rhizophora stylosa, Panax ginseng, Avena strigosa, Kandelia candel, Gentiana straminea, Medicago truncatula, Arabidopsis thaliana, Glycyrrhiza glabra, Catharanthus roseus, Betula platyphylla var. japonica
Source: MetaCyc
The source copy stores no step order; order and directions below are inferred from shared metabolites.

Steps:
1. (3S)-2,3-epoxy-2,3-dihydrosqualene => isomultiflorenol (EC 5.4.99.36)
   enzyme: isomultiflorenol synthase, gene not recorded
   enzyme: isomultiflorenol synthase [Luffa aegyptiaca], encoded by IMS1
2. (3S)-2,3-epoxy-2,3-dihydrosqualene => δ-amyrin (EC 5.4.99.55)
   enzyme: δ-amyrin synthase [Solanum lycopersicum], encoded by TTS2 (E7DN64)
3. (3S)-2,3-epoxy-2,3-dihydrosqualene => friedelin (EC 5.4.99.50)
   enzyme: friedelin synthase [Kalanchoe daigremontiana], encoded by GLS (E2IUA7), FRS (E2IUA8)
4. (3S)-2,3-epoxy-2,3-dihydrosqualene => glutinol (EC 5.4.99.49)
   enzyme: glutinol synthase [Kalanchoe daigremontiana], encoded by GLS (E2IUA7)
5. (3S)-2,3-epoxy-2,3-dihydrosqualene => β-amyrin (EC 5.4.99.39)
   enzyme: β-amyrin synthase [Kalanchoe daigremontiana], encoded by TAS (E2IUA6), FRS (E2IUA8), GLS (E2IUA7)
   enzyme: β-amyrin synthase [Solanum lycopersicum], encoded by TTS1 (E7DN63), TTS2 (E7DN64)
   enzyme: β-amyrin synthase, gene not recorded
   enzyme: β-amyrin synthase [Bruguiera gymnorhiza], encoded by BgbAS (A8CDT2)
   enzyme: β-amyrin synthase [Rhizophora stylosa], encoded by RsM2 (A8C981), RsM1 (A8C980)
   enzyme: β-amyrin synthase [Panax ginseng], encoded by OSCPNY1 (O82140)
   enzyme: β-amyrin synthase [Avena strigosa], encoded by SAD1 (Q93WU1)
   enzyme: β-amyrin synthase [Kandelia candel], encoded by KcMS (Q05K37)
   enzyme: β-amyrin synthase [Gentiana straminea], encoded by AS1 (C1K2M2)
   enzyme: β-amyrin synthase [Medicago truncatula], encoded by bas1 (Q8GSL7)
   enzyme: beta-amyrin synthase [Arabidopsis thaliana], encoded by LUP1, LUP2
   enzyme: beta-amyrin synthase [Glycyrrhiza glabra], encoded by bAS1
   enzyme: beta-amyrin synthase [Catharanthus roseus], encoded by AS (I1Z9G0)
6. (3S)-2,3-epoxy-2,3-dihydrosqualene => taraxerol (EC 5.4.99.35)
   enzyme: taraxerol synthase [Kalanchoe daigremontiana], encoded by TAS (E2IUA6), GLS (E2IUA7), FRS (E2IUA8)
   enzyme: taraxeol synthase [Rhizophora stylosa], encoded by RsM2 (A8C981)
7. (3S)-2,3-epoxy-2,3-dihydrosqualene => germanicol (EC 5.4.99.34)
   enzyme: germanicol synthase [Rhizophora stylosa], encoded by RsM1 (A8C980)
8. (3S)-2,3-epoxy-2,3-dihydrosqualene => multiflorenol (EC 5.4.99.-)
   enzyme: multiflorenol synthase, gene not recorded (protein multifunctional triterpene synthase)
   enzyme: multiflorenol synthase [Arabidopsis thaliana], encoded by PEN6
9. (3S)-2,3-epoxy-2,3-dihydrosqualene => α-amyrin (EC 5.4.99.40)
   enzyme: α-amyrin synthase [Kandelia candel], encoded by KcMS (Q05K37)
   enzyme: α-amyrin synthase, gene not recorded (protein multifunctional triterpene synthase)
   enzyme: α-amyrin synthase [Solanum lycopersicum], encoded by TTS2 (E7DN64)
   enzyme: alpha-amyrin synthase [Arabidopsis thaliana], encoded by LUP2, PEN6
   enzyme: alpha-amyrin synthase [Catharanthus roseus], encoded by AS (I1Z9G0)
10. (3S)-2,3-epoxy-2,3-dihydrosqualene => lupeol (EC 5.4.99.41)
   enzyme: lupeol synthase [Rhizophora stylosa], encoded by RsM1 (A8C980), RsM2 (A8C981)
   enzyme: lupeol synthase, gene not recorded
   enzyme: lupeol synthase [Bruguiera gymnorhiza], encoded by BgLUS (A8CDT3)
   enzyme: lupeol synthase [Kandelia candel], encoded by KcMS (Q05K37)
   enzyme: lupeol synthase [Arabidopsis thaliana], encoded by LUP1, PEN6
   enzyme: lupeol synthase [Betula platyphylla], encoded by OSCBPW

Genes (21): IMS1, TTS2, GLS, FRS, TAS, TTS1, BgbAS, RsM2, OSCPNY1, SAD1, KcMS, AS1, bas1, RsM1, LUP1, LUP2, bAS1, AS, PEN6, BgLUS, OSCBPW

This is the pathway pentacyclic triterpene biosynthesis

Identifier: PWY-7251
Synonyms: pentacyclic triterpenoid biosynthesis
Pathway class: Metabolic Clusters; Triterpenoid Biosynthesis
Expected taxonomic range: Viridiplantae
